ModelSEED model template for microbial. Each reaction is followed by the functional roles that bring it into a model.

H2O + NAD <=> H+ + Nicotinamide + ADPribose (rxn00075; gapfilling)
H2O + Nicotinamide => NH3 + Niacin (rxn00938; conditional)
  requires: Nicotinamidase (EC 3.5.1.19)
H2O + NADP + Niacin <=> NADPH + H+ + 6-Hydroxynicotinate (rxn01261; conditional)
H2O + O2 + 6-Hydroxynicotinate <=> H2O2 + 2,6-Dihydroxynicotinate (rxn04998; conditional)
  requires: 6-hydroxynicotinate dehydrogenase (EC 1.17.3.3)
H2O + O2 + 2,6-Dihydroxynicotinate <=> CO2 + Formate + H+ + Maleamate (rxn07773; gapfilling)
NH3 + Maleate <=> H2O + Maleamate (rxn02523; conditional)
H2O + N-Formyl maleamic acid <=> Formate + H+ + Maleamate (rxn12748; conditional)
H2O + NAD => AMP + 2 H+ + Nicotinamide ribonucleotide (rxn00076; conditional)
ATP + H+ + Nicotinamide ribonucleotide <=> NAD + PPi (rxn00105; conditional)
  requires: Nicotinamide-nucleotide adenylyltransferase, NadM family (EC 2.7.7.1) OR Nicotinamide-nucleotide adenylyltransferase, NadR family (EC 2.7.7.1) OR Nicotinamide-nucleotide adenylyltransferase (EC 2.7.7.1) OR nicotinate-nucleotide adenylyltransferase (EC 2.7.7.18)
ATP + NAD <=> NADP + ADP + H+ (rxn00077; conditional)
  requires: NAD kinase (EC 2.7.1.23)
NAD + NADPH <=> NADH + NADP (rxn00083; conditional)
  requires: Soluble pyridine nucleotide transhydrogenase (EC 1.6.1.1) OR NAD(P) transhydrogenase alpha subunit (EC 1.6.1.2) OR NAD(P) transhydrogenase subunit beta (EC 1.6.1.2) OR NAD(P)+ transhydrogenase (B-specific) (EC 1.6.1.1)
H2O + NADP <=> NAD + Phosphate (rxn00088; conditional)
H2O + NADP <=> H+ + Nicotinamide + ADPribose 2'-phosphate (rxn00089; conditional)
  requires: NAD(P)+ nucleosidase (EC 3.2.2.6)
S-Adenosyl-L-methionine + Nicotinamide <=> S-Adenosyl-homocysteine + 1-Methylnicotinamide (rxn00939; conditional)
H2O + O2 + 1-Methylnicotinamide <=> H2O2 + H+ + 1-Methyl-4-pyridone-3-carboximide (rxn11592; conditional)
  requires: aldehyde oxidase (EC 1.2.3.1)
2,3-Dimethylmalate <=> Pyruvate + Propionate (rxn00987; conditional)
2,3-Dimethylmalate <=> H2O + Dimethylmaleic acid (rxn02202; conditional)
Methylitaconate <=> Dimethylmaleic acid (rxn02204; conditional)
2 H2O + 1,4,5,6-Tetrahydro-6-oxonicotinate <=> NH3 + 2-Formylglutarate (rxn07774; conditional)
NADH + H+ + 2-Formylglutarate <=> NAD + (S)-2-(Hydroxymethyl)glutarate (rxn07775; conditional)
  requires: 2-hydroxymethylglutarate dehydrogenase (EC 1.1.1.291)
(S)-2-(Hydroxymethyl)glutarate <=> H2O + 2-Methyleneglutarate (rxn07776; gapfilling)
2-Methyleneglutarate <=> Methylitaconate (rxn02756; conditional)
H2O + A + (R)-Nicotine <=> (S)-6-Hydroxynicotine + AH2 (rxn15375; gapfilling)
H2O + O2 + (S)-6-Hydroxynicotine <=> H2O2 + 6-Hydroxypseudooxynicotine (rxn02292; conditional)
  requires: (S)-6-hydroxynicotine oxidase (EC 1.5.3.5)
O2 + 2 6-Hydroxypseudooxynicotine <=> 2 2,6-Dihydroxypseudooxynicotine (rxn07345; conditional)
H2O + 2,6-Dihydroxypseudooxynicotine <=> H+ + 2,6-Dihydroxypyridine + 4-Methylaminobutyrate (rxn07346; conditional)
NADH + O2 + H+ + 2,6-Dihydroxypyridine <=> H2O + NAD + 2,3,6-Trihydroxypyridine (rxn02881; conditional)
O2 + 2,3,6-Trihydroxypyridine <=> CO2 + H+ + Maleamate (rxn07739; gapfilling)
H2O + A + (R)-Nicotine <=> (R)-6-Hydroxynicotine + AH2 (rxn15709; conditional)
H2O + O2 + (R)-6-Hydroxynicotine <=> H2O2 + 6-Hydroxypseudooxynicotine (rxn04956; conditional)
2 H2O + 6-Hydroxypseudooxynicotine => 5 H+ + Methanamine + 6-Hydroxy-3-succinoylpyridine (rxn16313; gapfilling)
4-Oxobutanoate + 2,5-Dihydroxypyridine => H2O + 6-Hydroxy-3-succinoylpyridine (rxn16314; conditional)
O2 + 2,5-Dihydroxypyridine <=> H+ + N-Formyl maleamic acid (rxn12749; conditional)
  requires: 2,5-dihydroxypyridine 5,6-dioxygenase (EC 1.13.11.9)
ATP + NH3 + Deamido-NAD => NAD + PPi + AMP + H+ (rxn00138; conditional)
  requires: NAD synthetase (EC 6.3.1.5)
H2O + ATP + L-Glutamine + Deamido-NAD => NAD + PPi + AMP + L-Glutamate + H+ (rxn00190; conditional)
  requires: Glutamine amidotransferase chain of NAD synthetase
O2 + L-Aspartate => H2O2 + Iminoaspartate (rxn00338; conditional)
  requires: L-aspartate oxidase (EC 1.4.3.16)
Glycerone-phosphate + Iminoaspartate => 2 H2O + Phosphate + H+ + Quinolinate (rxn02988; conditional)
  requires: Quinolinate synthetase (EC 4.1.99.-)
2 H+ + PRPP + Quinolinate => CO2 + PPi + Nicotinate ribonucleotide (rxn02402; conditional)
  requires: Quinolinate phosphoribosyltransferase [decarboxylating] (EC 2.4.2.19)
H2O + ATP + PRPP + Niacin <=> ADP + Phosphate + PPi + Nicotinate ribonucleotide (rxn08981; gapfilling)
PPi + Nicotinate ribonucleotide <=> H+ + PRPP + Niacin (rxn01265; conditional)
  requires: Nicotinate phosphoribosyltransferase (EC 2.4.2.11)
S-Adenosyl-L-methionine + Niacin <=> S-Adenosyl-homocysteine + Gynesine (rxn01262; conditional)
  requires: nicotinate N-methyltransferase (EC 2.1.1.7)
H2O + Nicotinamide ribonucleotide <=> H+ + ribose-5-phosphate + Nicotinamide (rxn00940; conditional)
  requires: NMN nucleosidase (EC 3.2.2.14)
PPi + Nicotinamide ribonucleotide <=> H+ + PRPP + Nicotinamide (rxn00941; conditional)
  requires: Nicotinamide phosphoribosyltransferase (EC 2.4.2.12)
Phosphate + N-Ribosylnicotinamide <=> H+ + Nicotinamide + Ribose 1-phosphate (rxn01646; conditional)
  requires: Purine nucleoside phosphorylase (EC 2.4.2.1) OR N-Ribosylnicotinamide phosphorylase (EC 2.4.2.1) OR purine-nucleoside phosphorylase (EC 2.4.2.1)
Phosphate + Nicotinate D-ribonucleoside <=> H+ + Niacin + Ribose 1-phosphate (rxn01647; conditional)
  requires: Purine nucleoside phosphorylase (EC 2.4.2.1) OR purine-nucleoside phosphorylase (EC 2.4.2.1)
H+ + Niacin + 1-Methylpyrrolinium <=> CO2 + Nicotine (rxn02053; gapfilling)
H2O + Nicotine + A <=> (S)-6-Hydroxynicotine + AH2 (rxn15374; gapfilling)
H2O + N-Ribosylnicotinamide <=> H+ + D-Ribose + Nicotinamide (rxn00942; conditional)
H2O + Nicotinamide ribonucleotide <=> NH3 + Nicotinate ribonucleotide (rxn01669; conditional)
ATP + H+ + Nicotinate ribonucleotide <=> PPi + Deamido-NAD (rxn02155; conditional)
  requires: Nicotinate-nucleotide adenylyltransferase (EC 2.7.7.18) OR nicotinate-nucleotide adenylyltransferase (EC 2.7.7.18)
H2O + Deamido-NAD <=> AMP + 2 H+ + Nicotinate ribonucleotide (rxn02154; conditional)
H2O + Nicotinate ribonucleotide => Phosphate + Nicotinate D-ribonucleoside (rxn02400; conditional)
  requires: 5'-nucleotidase (EC 3.1.3.5)
ADP + H+ + Nicotinate ribonucleotide <=> ATP + Nicotinate D-ribonucleoside (rxn02401; conditional)
H2O + Nicotinamide ribonucleotide => Phosphate + N-Ribosylnicotinamide (rxn01670; conditional)
  requires: 5'-nucleotidase (EC 3.1.3.5) OR NMN phosphatase (EC 3.1.3.5)
ATP + N-Ribosylnicotinamide <=> ADP + H+ + Nicotinamide ribonucleotide (rxn01671; conditional)
  requires: Ribosylnicotinamide kinase (EC 2.7.1.22) OR Ribosylnicotinamide kinase, eukaryotic (EC 2.7.1.22)
H2O + Nicotinamide ribonucleotide => H+ + Nicotinamide + alpha-D-Ribose 5-phosphate (rxn15164; gapfilling)
NADP + L-Aspartate => NADPH + H+ + Iminoaspartate (rxn05117; conditional)
  requires: L-Aspartate dehydrogenase (EC 1.4.1.21)
NAD + L-Aspartate => NADH + H+ + Iminoaspartate (rxn05119; conditional)
  requires: L-Aspartate dehydrogenase (EC 1.4.1.21)
2 H+ + 6-Hydroxynicotinate + Reducedferredoxin <=> 1,4,5,6-Tetrahydro-6-oxonicotinate + Oxidizedferredoxin (rxn06329; conditional)
2,6-Dihydroxypseudooxynicotine <=> H2O + H+ + 2,6-Dihydroxy-N-methylmyosmine (rxn07737; gapfilling)
H2O + O2 + 1-Methylnicotinamide <=> H2O2 + H+ + N'-Methyl-2-pyridone-5-carboxamide (rxn11917; conditional)
  requires: aldehyde oxidase (EC 1.2.3.1)
ATP + Glycine + Niacin <=> PPi + AMP + H+ + Nicotinurate (rxn11953; gapfilling)
2 O2 + 2 2,3,6-Trihydroxypyridine <=> 2 H2O2 + H+ + Blue pigment (rxn12015; gapfilling)
NADH + O2 + 2 H+ + 6-Hydroxynicotinate <=> H2O + NAD + CO2 + 2,5-Dihydroxypyridine (rxn12746; conditional)
H2O + N-Ribosylnicotinamide => H+ + Nicotinamide + beta-D-Ribofuranose (rxn15165; conditional)
H2O + Nicotine + A <=> (R)-6-Hydroxynicotine + AH2 (rxn15708; conditional)
H2O + Niacin + 2 Ferricytochrome <=> 2 H+ + 2 Ferrocytochrome + 6-Hydroxynicotinate (rxn16315; conditional)

Name of this pathway: Nicotinate and nicotinamide metabolism